MSH2
Type: protein
Organism: Homo sapiens
Identifier: P43246
Protein name: DNA mismatch repair protein Msh2

Targets:
- MSH2 up-regulates the activity of DNA_repair (phenotype) (indirect). PMID 9500552
- MSH2 up-regulates BLM by binding; acting in MSH2/MSH6. PMID 15064730
- MSH2 is a component of MSH2/MSH6 (complex). PMID 15064730